OptFlux repository model iCY1106: Xenobiotics Biodegradation and Metabolism:Bisphenol degradation
Organism: an organism that the file does not name
2 reactions and 5 genes.

- H2O + 4-Hydroxyphenyl-4-hydroxybenzoate ⇌ H+ + 4-hydroxybenzoate + p-Benzenediol in the mitochondrion. esterase (EC 3.1.1.-), encoded by (MA-162-236) or (MA-112-20).
- H2O + 4-Hydroxyphenyl-4-hydroxybenzoate ⇌ H+ + 4-hydroxybenzoate + p-Benzenediol in the cytoplasm. esterase (EC 3.1.1.-), encoded by (MA-162-44) or (MA-182-170) or (MA-213-67).

Genes: MA-162-236, MA-112-20, MA-162-44, MA-182-170, MA-213-67